Oxalosuccinate (cpd03187) in ModelSEED biochemistry

formula C6H3O7, charge -3, mass 187.0; SMILES O=C([O-])CC(C(=O)[O-])C(=O)C(=O)[O-]; InChIKey UFSCUAXLTRFIDC-UHFFFAOYSA-K

Synonyms: Oxalosuccinic acid; oxalo-succ

KEGG C05379; MetaCyc OXALO-SUCCINATE

Formed in:
- NADP + Isocitrate <=> NADPH + H+ + Oxalosuccinate (rxn01387, EC 1.1.1.42)
- ATP + 2-Oxoglutarate + H2CO3 <=> ADP + Phosphate + H+ + Oxalosuccinate (rxn11735, EC 6.4.1.7)
- NADP + D-threo-Isocitric acid <=> NADPH + H+ + Oxalosuccinate (rxn15278, EC 1.1.1.-, 1.1.1.42)
- NADP + D-erythro-Isocitric acid <=> NADPH + H+ + Oxalosuccinate (rxn15279, EC 1.1.1.42)
- NAD + D-threo-Isocitric acid <=> NADH + H+ + Oxalosuccinate (rxn20685, EC 1.1.1.-)
Consumed in:
- H+ + Oxalosuccinate => CO2 + 2-Oxoglutarate (rxn00199, EC 1.1.1.42, 4.1.1.-)
- NADP + 2 H+ + Oxalosuccinate <=> NADPH + CO2 + 2-Oxoglutarate (rxn05794, EC 1.1.1.42)
- ADP + Phosphate + 2 H+ + Oxalosuccinate <=> H2O + ATP + CO2 + 2-Oxoglutarate (rxn24940, EC 6.4.1.7)